Relations of Homo sapiens TENT4B in Comparative Toxicogenomics Database, through Pathway Commons
Gene-to-gene relations here were derived automatically, often by joining two papers through a shared chemical. They need not mean that one gene acts on the other.

TENT4B is affected by 2-deoxy-D-glucose [PMID 33770205]; 2-methylcholine [PMID 21179406]; CGP 52608 [PMID 28238834]; acrylamide [PMID 32763439]; aflatoxin B1 [PMID 30157460]; aristolochic acid A [PMID 33212167]; benzo[a]pyrene [PMID 27901495]; benzo[a]pyrene diol epoxide I [PMID 19150397]; bisphenol A [PMID 31601247, 33376534]; bisphenol F [PMID 31601247]; bleomycin A2 [PMID 33770205]; cyclosporin A [PMID 20106945]; fulvestrant [PMID 31601247]; kojic acid [PMID 16595896]; methyl methanesulfonate [PMID 23649840]; methylarsonous acid [PMID 24625837]; paracetamol [PMID 21420995, 33387578]; perfluorooctane-1-sulfonic acid [PMID 27153767]; ribonucleotide; sodium arsenite [PMID 34032870]; trichostatin A [PMID 28542535]; urethane [PMID 28818685]; valproic acid [PMID 25979313, 29154799].
TENT4B is in a complex with RORA.